apelin-13 peptide
Mus musculus, Comparative Toxicogenomics Database, MeSH C495199

Interactions in context:
- apelin-13 peptide inhibits the reaction [AGT protein results in increased expression of NPPA mRNA] (PMID 30634441)
- apelin-13 peptide inhibits the reaction [AGT protein results in increased expression of NPPB mRNA] (PMID 30634441)
- apelin-13 peptide inhibits the reaction [AGT protein results in increased expression of TGFB2 mRNA] (PMID 30634441)
- apelin-13 peptide inhibits the reaction [Cisplatin results in decreased expression of BCL2 protein] (PMID 37395757)
- apelin-13 peptide inhibits the reaction [Cisplatin results in increased cleavage of CASP3 protein] (PMID 37395757)
- apelin-13 peptide inhibits the reaction [Cisplatin results in increased expression of IL6 protein] (PMID 37395757)
- apelin-13 peptide inhibits the reaction [Cisplatin results in increased secretion of IL6 protein] (PMID 37395757)
- apelin-13 peptide inhibits the reaction [Cisplatin results in increased phosphorylation of STAT1 protein] (PMID 37395757)
- apelin-13 peptide inhibits the reaction [Cisplatin results in decreased expression of STAT3 protein] (PMID 37395757)
- apelin-13 peptide inhibits the reaction [Cisplatin results in decreased phosphorylation of STAT3 protein] (PMID 37395757)
- apelin-13 peptide inhibits the reaction [Cisplatin results in increased expression of TNF protein] (PMID 37395757)
- apelin-13 peptide inhibits the reaction [Cisplatin results in increased secretion of TNF protein] (PMID 37395757)

Effects on cell and tissue processes:
- apelin-13 peptide inhibits the reaction [Cisplatin results in increased apoptotic process], in Cochlea, Hair Cells, Auditory (PMID 37395757)
- apelin-13 peptide inhibits the reaction [AGT protein results in increased cell growth], in Myocytes, Cardiac, Cells, Cultured (PMID 30634441)
- apelin-13 peptide inhibits the reaction [[AGT protein results in increased cell growth] which results in increased expression of NPPA mRNA], in Myocytes, Cardiac, Cells, Cultured (PMID 30634441)
- apelin-13 peptide inhibits the reaction [[AGT protein results in increased cell growth] which results in increased expression of NPPB mRNA], in Myocytes, Cardiac, Cells, Cultured (PMID 30634441)
- apelin-13 peptide inhibits the reaction [[AGT protein results in increased cell growth] which results in increased expression of TGFB2 mRNA], in Myocytes, Cardiac, Cells, Cultured (PMID 30634441)
- apelin-13 peptide inhibits the reaction [[Cisplatin affects lipid oxidation] which results in increased abundance of Malondialdehyde], in Cochlea (PMID 37395757)
- apelin-13 peptide inhibits the reaction [Cisplatin results in increased neuron apoptotic process], in Cochlea, Neurons (PMID 37395757)
- apelin-13 peptide inhibits the reaction [Cisplatin results in decreased neuron projection morphogenesis], in Cochlea, Neurons (PMID 37395757)
- apelin-13 peptide inhibits the reaction [[Cisplatin affects reactive oxygen species metabolic process] which results in increased abundance of Reactive Oxygen Species], in Cochlea (PMID 37395757)
- apelin-13 peptide inhibits the reaction [Cisplatin affects regulation of mitochondrial membrane potential], in Cochlea, Mitochondria (PMID 37395757)
- apelin-13 peptide inhibits the reaction [Cisplatin results in decreased sensory perception of sound], in Ear (PMID 37395757)
